Expression of TRP channels in intracellular compartments
The Role of Transient Receptor Potential Cation Channels in Ca2+ Signaling. Maarten Gees, et al. Cold Spring Harb Perspect Biol. 2010 Oct;2(10):a003962. PMC2944357, F4

Expression of TRP channels in intracellular compartments. Early endosomes (EE) are derived from the plasma membrane via endocytotic vesicles (EV). The cargo from these early endosomes can either go back to the plasma membrane via the recycling endosomes (RE) or follow the late endocytotic pathway via late endosomes (LE) to the lysosomes (LY). Intermediate transport vesicles (TV) are derived from the ER and/or the trans-Golgi-network (TGN). The content in these transport vesicles can either be delivered to early endosomes, late endosomes, or be transported to the plasma membrane via secretory vesicles (SV) or secretory granules (SG). Synaptic vesicles (SyV) are derived from early endosomes and release neurotransmitters in the extracellular space. Only intracellular locations of TRP channels are indicated.
